Ei24 (MGI:MGI:108090)
Organism: Mus musculus
Type: Gene Ontology causal activity model

Annotated activities:
- Ei24 has importin-alpha family protein binding [GO_REF:0000008]
- Ei24 acts causally upstream of or within negative regulation of cell growth [PMID 10594026]
- Ei24 acts causally upstream of or within positive regulation of intrinsic apoptotic signaling pathway [PMID 17981155]
- Ei24 acts causally upstream of or within negative regulation of protein import into nucleus [PMID 24821838]
- Ei24 acts causally upstream of or within autophagy [PMID 23074225]
- Ei24 acts causally upstream of or within intrinsic apoptotic signaling pathway in response to DNA damage [PMID 10594026]
- Ei24 acts causally upstream of or within cellular response to UV-C [PMID 24014029]
- Ei24 acts causally upstream of or within response to xenobiotic stimulus [PMID 17981155]
- Ei24 acts causally upstream of or within neuromuscular process controlling balance [PMID 23074225]